UDP-4-deoxy-4-formamido-beta-L-arabinose biosynthesis in Salmonella choleraesuis (strain SC-B67)

Class: Nucleotide-sugar biosynthesis

Sub-pathway: UDP-4-deoxy-4-formamido-beta-L-arabinose from UDP-alpha-D-glucuronate
Step 1 of 3: Bifunctional polymyxin resistance protein ArnA, gene arnA (SCH_2300.1), UniProt P0C0R6, EC 2.1.2.13, 1.1.1.305
  UDP-alpha-D-glucuronate + NAD(+) = UDP-beta-L-threo-pentopyranos-4-ulose + CO2 + NADH [RHEA:24702]
  UDP-4-amino-4-deoxy-beta-L-arabinose + (6R)-10-formyltetrahydrofolate = UDP-4-deoxy-4-formamido-beta-L-arabinose + (6S)-5,6,7,8-tetrahydrofolate + H(+) [RHEA:24706]
  Function: Bifunctional enzyme that catalyzes the oxidative decarboxylation of UDP-glucuronic acid (UDP-GlcUA) to UDP-4-keto-arabinose (UDP-Ara4O) and the addition of a formyl group to UDP-4-amino-4-deoxy-L-arabinose (UDP-L-Ara4N) to form UDP-L-4-formamido-arabinose (UDP-L-Ara4FN). The modified arabinose is attached to lipid A and is required for resistance to polymyxin and cationic antimicrobial peptides.
  Evidence for the pathway: by sequence model
Step 2 of 3: UDP-4-amino-4-deoxy-L-arabinose--oxoglutarate aminotransferase, gene arnB (SCH_2299), UniProt Q57M57, EC 2.6.1.87
  UDP-4-amino-4-deoxy-beta-L-arabinose + 2-oxoglutarate = UDP-beta-L-threo-pentopyranos-4-ulose + L-glutamate [RHEA:24710]
  Cofactors: pyridoxal 5'-phosphate
  Function: Catalyzes the conversion of UDP-4-keto-arabinose (UDP-Ara4O) to UDP-4-amino-4-deoxy-L-arabinose (UDP-L-Ara4N). The modified arabinose is attached to lipid A and is required for resistance to polymyxin and cationic antimicrobial peptides.
  Evidence for the pathway: by sequence model
Step 3 of 3: Bifunctional polymyxin resistance protein ArnA, gene arnA (SCH_2300.1), UniProt P0C0R6, EC 2.1.2.13, 1.1.1.305
  UDP-alpha-D-glucuronate + NAD(+) = UDP-beta-L-threo-pentopyranos-4-ulose + CO2 + NADH [RHEA:24702]
  UDP-4-amino-4-deoxy-beta-L-arabinose + (6R)-10-formyltetrahydrofolate = UDP-4-deoxy-4-formamido-beta-L-arabinose + (6S)-5,6,7,8-tetrahydrofolate + H(+) [RHEA:24706]
  Evidence for the pathway: by sequence model
